A compound

Properties:
- Formula: C21H43N7O17P2
- Exact mass: 727.2191
- Mol weight: 727.5503

This compound is 3'-Deoxydihydrostreptomycin 6,3''-bis-phosphate.
KEGG compound C04660

Cross-references:
- PubChem: 7244
- ChEBI: 27944
- NIKKAJI: J2.752.790F
